Organism: Homo sapiens
Source: HGNC, functional category of intercellular communication
Parent category: receptor

Members (2):
EDNRA, EDNRB

Category: endothelin